Enzyme: 2-acyl-4-prenylphloroglucinol 6-prenyltransferase
EC 2.5.1.137
Class: Transferases > Transferring alkyl or aryl groups, other than methyl groups > Transferring alkyl or aryl groups, other than methyl groups (only sub-subclass identified to date)
Systematic name: prenyl-diphosphate:2-acyl-4-prenylphloroglucinol 6-prenyltransferase
Also called: PT2 (gene name); aromatic prenyltransferase (ambiguous); dimethylallyl-diphosphate:2-acyl-4-prenylphloroglucinol 6-dimethylallyltransferase

Reaction
* (1) prenyl diphosphate + a 2-acyl-4-prenylphloroglucinol = diphosphate + a 2-acyl-4,6-bis(prenyl)phloroglucinol
* (2) prenyl diphosphate + a 2-acyl-4,6-bis(prenyl)phloroglucinol = diphosphate + a 2-acyl-4,6,6-tris(prenyl)cyclohexa-2,4-dien-1-one

Reactions in KEGG
* Dimethylallyl diphosphate + 2-Acyl-4-prenylphloroglucinol <=> Diphosphate + 2-Acyl-4,6-bisprenylphloroglucinol (R11610)
* Dimethylallyl diphosphate + 2-Acyl-4,6-bisprenylphloroglucinol <=> Diphosphate + 2-Acyl-4,6,6-trisprenylcyclohexa-2,4-dien-1-one (R11611)

Substrates
* prenyl diphosphate; 2-acyl-4-prenylphloroglucinol; 2-acyl-4,6-bis(prenyl)phloroglucinol

Products
* diphosphate; 2-acyl-4,6-bis(prenyl)phloroglucinol; 2-acyl-4,6,6-tris(prenyl)cyclohexa-2,4-dien-1-one

Comment
* The enzyme, characterized from hop (Humulus lupulus), catalyses two successive prenylations of a 2-acyl-4-prenylphloroglucinol during the synthesis of bitter acids. Forms a complex with EC 2.5.1.136, 2-acylphloroglucinol 4-prenyltransferase, which catalyses the initial prenylation of the substrates. Requires Mg2+.

Orthologs
* 2-acyl-4-prenylphloroglucinol 6-prenyltransferase (PT2, K21605)

History
* EC 2.5.1.137 created 2017

References
* Li H et al. A heteromeric membrane-bound prenyltransferase complex from hop catalyzes three sequential aromatic prenylations in the bitter acid pathway. Plant Physiol 167:650-9 (2015) PMID:25564559
